EC 4.2.3.196: dolabradiene synthase

Reaction catalysed:
- ent-copalyl diphosphate = dolabradiene + diphosphate
Comments:
- The enzyme, which has been characterized from maize, is involved in the biosynthesis of dolabralexins (type of antifungal phytoalexins).
Class: Lyases (EC 4.-.-.-) > Carbon-oxygen lyases (EC 4.2.-.-) > Acting on phosphates (EC 4.2.3.-)
Rhea reactions: ent-copalyl diphosphate = dolabradiene + diphosphate (RHEA:58160)
Cofactors recorded on its proteins: Mg(2+) (1)

Swiss-Prot proteins (1 in 1 organisms):
- Zea mays (Maize): KSL4 (A0A1D6KUI6)
